3-deoxy-D-manno-octulosonate biosynthesis in Acinetobacter baumannii (strain ACICU)

Class: Carbohydrate biosynthesis

Sub-pathway: 3-deoxy-D-manno-octulosonate from D-ribulose 5-phosphate
Step 2 of 3: 2-dehydro-3-deoxyphosphooctonate aldolase, gene kdsA (ACICU_02008), UniProt B2I2A6, EC 2.5.1.55
  D-arabinose 5-phosphate + phosphoenolpyruvate + H2O = 3-deoxy-alpha-D-manno-2-octulosonate-8-phosphate + phosphate [RHEA:14053]
  Location: Cytoplasm
  Evidence for the pathway: by sequence model
